Organism: Albidiferax ferrireducens (strain ATCC BAA-621 / DSM 15236 / T118) (Rhodoferax ferrireducens)

Member: Phosphomethylpyrimidine synthase, gene thiC (Rfer_1708), UniProt Q21XR6, EC 4.1.99.17
  5-amino-1-(5-phospho-beta-D-ribosyl)imidazole + S-adenosyl-L-methionine = 4-amino-2-methyl-5-(phosphooxymethyl)pyrimidine + CO + 5'-deoxyadenosine + formate + L-methionine + 3 H(+) [RHEA:24840]
  Cofactors: [4Fe-4S] cluster
  Function: Catalyzes the synthesis of the hydroxymethylpyrimidine phosphate (HMP-P) moiety of thiamine from aminoimidazole ribotide (AIR) in a radical S-adenosyl-L-methionine (SAM)-dependent reaction.
  Evidence for the pathway: by sequence model

Sub-pathway: 4-methyl-5-(2-phosphoethyl)-thiazole from 5-(2-hydroxyethyl)-4-methylthiazole
Step 1 of 1: Hydroxyethylthiazole kinase, gene thiM (Rfer_2472), UniProt Q21VL4, EC 2.7.1.50
  5-(2-hydroxyethyl)-4-methylthiazole + ATP = 4-methyl-5-(2-phosphooxyethyl)-thiazole + ADP + H(+) [RHEA:24212]
  Cofactors: Mg(2+)
  Evidence for the pathway: by sequence model

Sub-pathway: thiamine phosphate from 4-amino-2-methyl-5-diphosphomethylpyrimidine and 4-methyl-5-(2-phosphoethyl)-thiazole
Step 1 of 1: Thiamine-phosphate synthase, gene thiE (Rfer_2471), UniProt Q21VL5, EC 2.5.1.3
  2-[(2R,5Z)-2-carboxy-4-methylthiazol-5(2H)-ylidene]ethyl phosphate + 4-amino-2-methyl-5-(diphosphooxymethyl)pyrimidine + 2 H(+) = thiamine phosphate + CO2 + diphosphate [RHEA:47844]
  2-(2-carboxy-4-methylthiazol-5-yl)ethyl phosphate + 4-amino-2-methyl-5-(diphosphooxymethyl)pyrimidine + 2 H(+) = thiamine phosphate + CO2 + diphosphate [RHEA:47848]
  4-methyl-5-(2-phosphooxyethyl)-thiazole + 4-amino-2-methyl-5-(diphosphooxymethyl)pyrimidine + H(+) = thiamine phosphate + diphosphate [RHEA:22328]
  Cofactors: Mg(2+)
  Evidence for the pathway: by sequence model

Pathway: thiamine diphosphate biosynthesis (cofactor biosynthesis) in Albidiferax ferrireducens (strain ATCC BAA-621 / DSM 15236 / T118) (Rhodoferax ferrireducens).
